MNXR162890: Triacylglycerol lipase extracellular octadecanoate

Reaction: Triacylglycerol octadecanoate (MNXM1094213) + H2O (WATER) = octadecanoate (MNXM236) + 1,2-dioctadecanoylglycerol (MNXM4217)
Not balanced or not checked.
Compounds:
- Triacylglycerol octadecanoate (MNXM1094213; biggM:tag180)
- H2O (WATER; mnx:WATER), H2O, charge 0, SMILES [H]O[H]
- octadecanoate (MNXM236; chebi:25629), C18H35O2, charge -1, SMILES CCCCCCCCCCCCCCCCCC(=O)[O-]
- 1,2-dioctadecanoylglycerol (MNXM4217; chebi:234601), C39H76O5, charge 0, SMILES CCCCCCCCCCCCCCCCCC(=O)OCC(CO)OC(=O)CCCCCCCCCCCCCCCCC

The same reaction in each source database:
- BiGG TAGLIPA180ex (Triacylglycerol lipase extracellular octadecanoate): H+ + Octadecanoate (n-C18:0) + 1,2-Diacyl-sn-glycerol (dioctadecanoyl, n-C18:0) = H2O H2O + Triacylglycerol  octadecanoate
